MNXR149484: taxa-4(20),11-dien-5alpha-ol,[reduced NADPH---hemoprotein reductase]:oxygen oxidoreductase (13alpha-hydroxylating)

Reaction: taxa-4(20),11-dien-5alpha-ol (MNXM1295) + [Reduced NADPH---hemoprotein reductase] (MNXM728239) + O2 (MNXM735438) = taxa-4(20),11-dien-5alpha,13alpha-diol (MNXM3100) + [Oxidized NADPH---hemoprotein reductase] (MNXM729103) + H2O (WATER)
Not balanced or not checked.
Compounds:
- taxa-4(20),11-dien-5alpha-ol (MNXM1295; chebi:30038), C20H32O, charge 0, SMILES C=C1[C@H]2C[C@@H]3CCC(C)=C(CC[C@]2(C)CC[C@@H]1O)C3(C)C
- [Reduced NADPH---hemoprotein reductase] (MNXM728239; keggC:C03024)
- O2 (MNXM735438; chebi:15379), O2, charge 0, SMILES O=O
- taxa-4(20),11-dien-5alpha,13alpha-diol (MNXM3100; chebi:30041), C20H32O2, charge 0, SMILES C=C1[C@H]2C[C@@H]3C[C@H](O)C(C)=C(CC[C@]2(C)CC[C@@H]1O)C3(C)C
- [Oxidized NADPH---hemoprotein reductase] (MNXM729103; keggC:C03161)
- H2O (WATER; mnx:WATER), H2O, charge 0, SMILES [H]O[H]
EC numbers: 1.14.14.106 (taxane 13alpha-hydroxylase)

The same reaction in each source database:
- KEGG R06308 (taxa-4(20),11-dien-5alpha-ol,[reduced NADPH---hemoprotein reductase]:oxygen oxidoreductase (13alpha-hydroxylating)): Taxa-4(20),11(12)-dien-5alpha-ol + [Reduced NADPH---hemoprotein reductase] + Oxygen <=> Taxa-4(20),11(12)-dien-5alpha,13alpha-diol + [Oxidized NADPH---hemoprotein reductase] + H2O
